Related biological functions in bone tissue
ANXA5: related mechanisms of osteogenesis and additional biological functions. Ming Jin, et al. Front Cell Dev Biol. 2025;13(NA). PMC12058784, F3

The related biological functions in bone tissue. (A) ANXA5 facilitates osteogenic differentiation via the STAT6 signaling pathway. (B) ANXA5 facilitates chondrocyte apoptosis by integrin β5/ANXA5/PKCβ signaling pathway. (C) ANXA5 alleviates endothelial cell injury and atherosclerosis progression through FUS/ANXA5 signaling pathway. (D) ANXA5 reduces injury-induced neuroinflammation and oxidative stress via NF-ĸB/HMGB1 signaling pathway and Nrf2/HO-1 signaling pathway

Automatic matches of the figure's words to Homo sapiens gene names (unchecked): ANXA5, STAT6, FUS, HMGB1
